MNXR100540: H8 transamidase, endoplasmic reticulum

Reaction: {[PE-Man-],[PE-]Man},{PE-}Man-GlcN-acylPI + Glycophosphatidylinositol (GPI)-anchored protein precursor = {[(Prot-PE-Man),(PE)-Man],[PE]}-Man-GlcN-acylPI + Glycophosphatidylinositol (GPI) signal sequence (C-terminal peptide)
Not balanced or not checked.
Compounds:
- {[PE-Man-],[PE-]Man},{PE-}Man-GlcN-acylPI (MNXM163609; biggM:gpi_cho)
- Glycophosphatidylinositol (GPI)-anchored protein precursor (MNXM7401; biggM:pre_prot)
- {[(Prot-PE-Man),(PE)-Man],[PE]}-Man-GlcN-acylPI (MNXM165234; biggM:gpi_prot_cho)
- Glycophosphatidylinositol (GPI) signal sequence (C-terminal peptide) (MNXM6283; biggM:gpi_sig)

The same reaction in each source database:
- BiGG H8TAer_cho (H8 transamidase, endoplasmic reticulum): Glycophosphatidylinositol (GPI) signal sequence (C-terminal peptide) + {[(Prot-PE-Man),(PE)-Man],[PE]}-Man-GlcN-acylPI = Glycophosphatidylinositol (GPI)-anchored protein precursor + {[PE-Man-],[PE-]Man},{PE-}Man-GlcN-acylPI
